picolinic acid
Sus scrofa, Comparative Toxicogenomics Database, MeSH C030614

Interactions in context:
- picolinic acid promotes the reaction [Lipopolysaccharides results in increased secretion of IL6 protein] (PMID 8724211)
- picolinic acid inhibits the reaction [Lipopolysaccharides results in increased expression of TNF protein] (PMID 9185964)
